Organisms with evidence: Escherichia coli K-12 substr. MG1655
Source: MetaCyc
The source copy stores no step order; order and directions below are inferred from shared metabolites.

Reactions in order:
1. L-aspartate + ATP => L-aspartyl-4-phosphate + ADP (EC 2.7.2.4)
   enzyme: aspartokinase [Corynebacterium glutamicum], encoded by lysCβ (Cgl0251)
   enzyme: aspartate kinase I [Bacillus subtilis], encoded by dapG (BSU16760); inhibited by meso-diaminopimelate; located in cytosol
   enzyme: aspartate kinase [Escherichia coli], encoded by thrA (b0002); activated by L-homoserine; inhibited by L-threonine (competitive), L-lysine
   enzyme: aspartate kinase [Methanocaldococcus jannaschii], encoded by MJ0571; cofactors: Mg2+; inhibited by L-threonine (competitive)
   enzyme: aspartate kinase [Escherichia coli], encoded by lysC (b4024); inhibited by L-lysine (allosteric), S-(2-aminoethyl)-L-cysteine, L-leucine; located in cytosol
   enzyme: aspartate kinase [Escherichia coli], encoded by metL (b3940); located in cytosol
   enzyme: aspartate kinase [Arabidopsis thaliana], encoded by AK3 (At3g02020)
   enzyme: aspartate kinase II [Bacillus subtilis], encoded by lysCβ (BSU28470); activated by ammonium, K+; inhibited by L-lysine (noncompetitive)
   enzyme: aspartokinase [Halomonas elongata DSM 2581], encoded by lysC (E1V8H0)
   enzyme: aspartate kinase III [Bacillus subtilis], encoded by yclM (BSU03790); activated by L-threonine (allosteric); inhibited by L-lysine (noncompetitive)
2. L-aspartyl-4-phosphate + NADPH + H+ <=> L-aspartate 4-semialdehyde + phosphate + NADP+ (EC 1.2.1.11)
   enzyme: aspartate-semialdehyde dehydrogenase [Methanocaldococcus jannaschii], encoded by asd (MJ0205)
   enzyme: aspartate semialdehyde dehydrogenase [Arabidopsis thaliana], encoded by AT1G14810 (Q8VYI4)
   enzyme: aspartate-β-semialdehyde dehydrogenase [Vibrio cholerae], encoded by asd (VC_2036)
   enzyme: aspartate-semialdehyde dehydrogenase [Halomonas elongata DSM 2581], encoded by asd (E1VB58); inhibited by formaldehyde
   enzyme: aspartate-semialdehyde dehydrogenase [Escherichia coli], encoded by asd (b3433); inhibited by glutathione, boric acid, 5,5'-dithio-bis-2-nitrobenzoate, ammonium, Na+, L-2-amino-4-oxo-5-chloropentanoate (competitive), K+, iodoacetate (noncompetitive), p-hydroxymercuribenzoate (noncompetitive), tris, N-ethylmaleimide (noncompetitive), L-cystine; located in cytosol
   enzyme: aspartate semialdehyde dehydrogenase [Bacillus subtilis], encoded by asd (BSU16750)
3. L-aspartate 4-semialdehyde + NAD(P)H + H+ => L-homoserine + NAD(P)+ (EC 1.1.1.3)
   enzyme: homoserine dehydrogenase [Escherichia coli], encoded by thrA (b0002); activated by L-threonine (allosteric), ATP, K+; inhibited by L-2-amino-4-oxo-5-chloropentanoate
   enzyme: homoserine dehydrogenase [Escherichia coli], encoded by metL (b3940); located in cytosol
4. L-homoserine + succinyl-CoA => O-succinyl-L-homoserine + coenzyme A (EC 2.3.1.46)
   enzyme: homoserine O-succinyltransferase [Escherichia coli], encoded by metA (b4013); inhibited by iodoacetamide, S-adenosyl-L-methionine (allosteric), diethylpyrocarbonate, L-methionine (allosteric), α-methylmethionine; located in cytosol
5. O-succinyl-L-homoserine + L-cysteine <=> L-cystathionine + succinate + H+ (EC 2.5.1.48)
   enzyme: cystathionine γ-synthase [Saccharomyces cerevisiae], encoded by STR2 (YJR130C)
   enzyme: O-succinylhomoserine(thiol)-lyase [Escherichia coli], encoded by metB (b3939); cofactors: pyridoxal 5'-phosphate; located in cytosol
   enzyme: cystathionine γ-lyase [Helicobacter pylori], encoded by metB (HP_0106)
6. L-cystathionine + H2O => L-homocysteine + pyruvate + ammonium (EC 4.4.1.13)
   enzyme: cystathionine β-lyase [Escherichia coli], encoded by malY (b1622); cofactors: pyridoxal 5'-phosphate; located in cytosol
   enzyme: L-cystathionine β-lyase [Corynebacterium striatum], encoded by metC (Q64HC5); cofactors: pyridoxal 5'-phosphate
   enzyme: cystathionine β-lyase [Saccharomyces cerevisiae], encoded by STR3 (YGL184C); cofactors: pyridoxal 5'-phosphate; located in peroxisomal membrane
   enzyme: cystathionine β-lyase [Escherichia coli], encoded by metC (b3008); cofactors: pyridoxal 5'-phosphate; inhibited by trifluoroalanine (irreversible), L-cysteine (competitive), (2S,3E)-2-amino-4-(2-aminoethoxy)but-3-enoate (competitive); located in cytosol
   enzyme: cystathionine β-lyase [Arabidopsis thaliana], encoded by CBL1 (At3g57050); cofactors: pyridoxal 5'-phosphate; inhibited by (2S,3E)-2-amino-4-(2-aminoethoxy)but-3-enoate
7. 5-methyltetrahydropteroyl tri-L-glutamate + L-homocysteine => tetrahydropteroyl tri-L-glutamate + L-methionine (EC 2.1.1.14)
   enzyme: 5-methyltetrahydropteroyltriglutamate:homocysteine S-methyltransferase, gene not recorded (protein methionine synthase)
   enzyme: methionine synthase [Arabidopsis thaliana], encoded by AtMS2 (At3g03780); located in cytosol
   enzyme: cobalamin-independent homocysteine transmethylase [Escherichia coli], encoded by metE (b3829); cofactors: Zn2+; inhibited by EDTA, 5-methyl-tetrahydropteroyl-α-glutamylglutamate, pteroyl-γ-glutamyl-γ-glutamylglutamate (competitive), tetrahydropteroyl-α-glutamylglutamate (competitive); located in cytosol
   enzyme: cobalamin-independent homocysteine transmethylase [Bacillus subtilis], encoded by metE (BSU13180)
   enzyme: cobalamin-independent methionine synthase [Corynebacterium glutamicum], encoded by metE (Cgl1139)
   enzyme: homocysteine methyltransferase [Saccharomyces cerevisiae], encoded by met6 (YER091C)
   enzyme: methionine synthase, gene not recorded; inhibited by phosphate, EDTA
   enzyme: methionine synthase, gene not recorded
   enzyme: cobalamin-independent homocysteine transmethylase [Solanum tuberosum], encoded by StMS1
   enzyme: cobalamin-independent homocysteine transmethylase [Arabidopsis thaliana], encoded by AtMS1; located in cytosol
   enzyme: cobalamin-independent homocysteine transmethylase [Catharanthus roseus], encoded by metE; located in cytosol
8. L-homocysteine + a 5-methyltetrahydrofolate => L-methionine + a tetrahydrofolate (EC 2.1.1.13)
   enzyme: methionine synthase [Escherichia coli], encoded by metH (b4019); cofactors: methylcob(III)alamin, Zn2+; inhibited by L-methionine, 5,6,7,8-tetrahydrofolate; located in cytosol
   enzyme: methionine synthase [Methanothermobacter thermautotrophicus], encoded by metE (MTBMA_c11710); cofactors: a methylcobamide
   enzyme: methionine synthase [Homo sapiens], encoded by MTR (Q99707); cofactors: methylcob(III)alamin
   enzyme: cob(I)alamin-dependent methionine synthase [Corynebacterium glutamicum], encoded by metH (Q8NQD1)
   enzyme: methionine synthase, gene not recorded; cofactors: methylcob(III)alamin
   enzyme: cobalamin-dependent methionine synthase [Rattus norvegicus], encoded by Mtr
   enzyme: cobalamin-dependent methionine synthase [Phaeobacter inhibens], encoded by PGA1_c13350 (I7EYQ6), PGA1_c13370 (I7EW88), PGA1_c16040 (I7E0U3)
   follows step 6
9. ATP + L-methionine + H2O => S-adenosyl-L-methionine + phosphate + diphosphate (EC 2.5.1.6)
   enzyme: methionine adenosyltransferase, gene not recorded; cofactors: Co2+, Mn2+, Mg2+; activated by ammonium, K+; inhibited by GTP, cycloleucine, diphosphate, phosphate, S-adenosyl-L-methionine, ADP, L-ethionine, CTP, triphosphate
   enzyme: methionine adenosyltransferase [Saccharomyces cerevisiae], encoded by sam2 (YDR502C)
   enzyme: methionine adenosyltransferase [Saccharomyces cerevisiae], encoded by sam1 (YLR180W); cofactors: Mg2+, K+; activated by S-adenosyl-L-methionine; inhibited by GTP (competitive), cycloleucine (competitive), diphosphate (competitive), triphosphate (competitive), S-adenosyl-L-methionine, (2S)-2-aminohex-4-ynoate (competitive), trifluoromethionine (competitive), (2S,4Z)-2-aminohex-4-enoate (competitive)
   enzyme: S-adenosylmethionine synthase [Homo sapiens], encoded by MAT2B (MSTP045) + MAT2A (P31153)
   enzyme: methionine adenosyltransferase [Helicobacter pylori], encoded by metK (HP_0197); cofactors: Mg2+
   enzyme: methionine adenosyltransferase [Rattus norvegicus], encoded by Mat1a (P13444); inhibited by diphosphate, S-adenosyl-L-methionine
   enzyme: S-adenosylmethionine synthetase [Homo sapiens], encoded by MAT1A (Q00266)
   enzyme: methionine adenosyltransferase [Arabidopsis thaliana], encoded by SAM1 (At1g02500)
   enzyme: methionine adenosyltransferase [Oryza sativa], encoded by SAMS2 (Os01g0323600)
   enzyme: methionine adenosyltransferase [Escherichia coli], encoded by metK (b2942); cofactors: K+, Mg2+; inhibited by diimidotriphosphate (competitive), adenylyl-imidodiphosphate (competitive), UO2+, phosphate (noncompetitive), diphosphate (noncompetitive), triphosphate (competitive), L-norleucine, S-adenosyl-L-methionine (competitive), 3-(sulfanylcarbamoyl)-L-alanine (competitive); located in cytosol
   enzyme: S-adenosylmethionine synthetase [Bacillus subtilis], encoded by metK (BSU30550); cofactors: Mg2+; activated by K+ (allosteric)
   enzyme: methionine adenosyltransferase [Catharanthus roseus], encoded by SAMS1; located in cytoplasm
   follows step 7

Genes (38): lysCβ, dapG, thrA, MJ0571, lysC, metL, AK3, yclM, asd, AT1G14810, metA, STR2, metB, malY, metC, STR3, CBL1, AtMS2, metE, met6, StMS1, AtMS1, metH, MTR, Mtr, PGA1_c13350, PGA1_c13370, PGA1_c16040, sam2, sam1, MAT2B, MAT2A, metK, Mat1a, MAT1A, SAM1, SAMS2, SAMS1

This is the pathway superpathway of S-adenosyl-L-methionine biosynthesis

Identifier: MET-SAM-PWY
Pathway class: S-adenosyl-L-methionine Biosynthesis
Sub-pathways: superpathway of L-homoserine and L-methionine biosynthesis; S-adenosyl-L-methionine biosynthesis
Expected taxonomic range: Bacteria
Key reactions: homoserine O-succinyltransferase; O-succinylhomoserine(thiol)-lyase; homoserine O-succinyltransferase; O-succinylhomoserine(thiol)-lyase
